PLAAT2 (Homo sapiens): relations recorded in Comparative Toxicogenomics Database
Gene-to-gene relations here were derived automatically, often by joining two papers through a shared chemical. They need not mean that one gene acts on the other.

PLAAT2 has its state changed by AQP7 [PMID 11972053, 32406909]; AQP9 [PMID 11972053, 19341753, 32406909]; AS3MT [PMID 28537708, 32406909]; CTSL [PMID 23968587, 32406909]; GSTO1 [PMID 16930657, 32406909]; PNP [PMID 12928150, 19248796, 32406909]; SLCO1B1 [PMID 16479312, 32406909].
PLAAT2 is affected by (-)-demecolcine [PMID 23649840]; N(alpha)-methyl-L-tryptophan [PMID 31054353]; aflatoxin B1 [PMID 22100608]; arsenite(3-) [PMID 32406909]; benzo[a]pyrene [PMID 27901495]; bisphenol A [PMID 31715268]; cadmium dichloride [PMID 25596134]; cisplatin [PMID 27392435]; hydrogen peroxide [PMID 20044591]; ibuprofen [PMID 25596134]; metformin [PMID 25596134]; rifampicin [PMID 24552687]; silicon dioxide [PMID 25351596]; sodium arsenite [PMID 29301061]; sulforaphane [PMID 31838189]; tamibarotene [PMID 17229644]; valproic acid [PMID 29154799].
PLAAT2 is in a complex with G3BP1.